Caption: Multivariate-modular approach for isoprenoid pathway optimization. To increase the flux through the upstream MEP pathway, we targeted reported enzymatic bottlenecks (dxs, idi, ispD, and ispF) (gray) for over-expression by an operon (dxs-idi-ispDF) (). To channel the overflow flux from the universal isoprenoid precursors, IPP and DMAPP, toward Taxol biosynthesis, we constructed a synthetic operon of downstream genes GGPP synthase (G) and taxadiene synthase (T) (). Both pathways were placed under the control of inducible promoters in order to control their relative gene expression. In the E. coli metabolic network, the MEP isoprenoid pathway is initiated by the condensation of the precursors glyceraldehyde-3 phosphate (G3P) and pyruvate (PYR) from glycolysis. The Taxol pathway bifurcation starts from the universal isoprenoid precursors IPP and DMAPP to form geranylgeranyl diphosphate, and then the taxadiene. The cyclic olefin taxadiene undergoes multiple rounds of stereospecific oxidations, acylations, and benzoylation to form the late intermediate Baccatin III and side chain assembly to, ultimately, form Taxol.
Paper: Isoprenoid Pathway Optimization for Taxol Precursor Overproduction in Escherichia coli. Parayil Kumaran Ajikumar, et al. Science. ;330(6000):70-74. PMC3034138, F1
Pathway figure: Multivariate-modular approach for isoprenoid pathway optimization
